A drug

Properties
  Formula: CO2
  Exact mass: 43.9898
  Mol weight: 44.01

Efficacy
  Medical gases

This drug is Carbon dioxide (JP18/USP).
KEGG drug D00004

Products
  CARBON DIOXIDE (A-OX Welding Supply), CARBON DIOXIDE (AGL Inhalation Therapy), CARBON DIOXIDE (AIRGAS THERAPEUTICS LLC), CARBON DIOXIDE (Aero All Gas Company), CARBON DIOXIDE (Air Source Industries), CARBON DIOXIDE (Airgas Usa), CARBON DIOXIDE (Airgas Usa), CARBON DIOXIDE (American Welding & Gas), CARBON DIOXIDE (Arcet Equipment Company dba Arc3 Gases North), CARBON DIOXIDE (Central Welding Supply Company), CARBON DIOXIDE (DJB Gas Services), CARBON DIOXIDE (General Air Service & Supply), CARBON DIOXIDE (Haun Specialty Gases), CARBON DIOXIDE (Holston Gases), CARBON DIOXIDE (ILMO Products Company), CARBON DIOXIDE (Keen Compressed Gas), CARBON DIOXIDE (Linde Gas & Equipment), CARBON DIOXIDE (Linde), CARBON DIOXIDE (MEDICAL-TECHNICAL GASES), CARBON DIOXIDE (MESSER GAS PUERTO RICO), CARBON DIOXIDE (MITCHELL WELDING SUPPLY), CARBON DIOXIDE (Machine & Welding Supply Company dba Arc3 Gases South), CARBON DIOXIDE (Matheson Tri-Gas), CARBON DIOXIDE (Messer Merchant Production LLC), CARBON DIOXIDE (NexAir), CARBON DIOXIDE (Norco), CARBON DIOXIDE (Oxarc), CARBON DIOXIDE (Red Ball Oxygen), CARBON DIOXIDE (Reliant Holdings), CARBON DIOXIDE (Roberts Oxygen Company), CARBON DIOXIDE (Roberts Oxygen Company), CARBON DIOXIDE (WELDERS SUPPLY COMPANY OF LOUISVILLE), CARBON DIOXIDE (WSM SUPPLIER LLC.), CARBON DIOXIDE (Westair Gases & Equipment), CARBON DIOXIDE AIR (Maine Oxy-Acetylene Supply Company), CARBON DIOXIDE AIR MIXTURE (General Air Service & Supply), CARBON DIOXIDE NITROGEN (Maine Oxy-Acetylene Supply Company), CARBON DIOXIDE OXYGEN (Maine Oxy-Acetylene Supply Company), CARBON DIOXIDE REFRIGERATED (Messer LLC)

Classification
  Anatomical Therapeutic Chemical (ATC) classification > V VARIOUS > V03 ALL OTHER THERAPEUTIC PRODUCTS > V03A ALL OTHER THERAPEUTIC PRODUCTS > V03AN Medical gases > V03AN02 Carbon dioxide
  Therapeutic category of drugs in Japan > 7  Agents not mainly for therapeutic purpose > 79  Other agents not mainly for therapeutic purpose > 799  Miscellaneous > 7990  Miscellaneous
  Drugs listed in the Japanese Pharmacopoeia > Chemicals

Comment
  Same as: C00011
  Therapeutic category: 7990
  ATC code: V03AN02
  Product: D00004<JP/US>

Cross-references
  CAS: 124-38-9
  PubChem: 7847072
  ChEBI: 16526
  PDB-CCD: CO2[PDBj]
  LigandBox: D00004
  NIKKAJI: J43.600C
